MNXR118064: 3-(4-hydroxyphenyl)-3-hydroxy-propionyl-CoA aldolase

Reaction: acetyl-CoA (MNXM1104266) + 4-hydroxybenzaldehyde (MNXM577) = 3S-(4-hydroxyphenyl)-3-hydroxy-propanoyl-CoA (MNXM6782)
Mass and charge balanced.
Compounds:
- acetyl-CoA (MNXM1104266; chebi:57288), C23H34N7O17P3S, charge -4, SMILES CC(=O)SCCNC(=O)CCNC(=O)[C@H](O)C(C)(C)COP(=O)([O-])OP(=O)([O-])OC[C@H]1O[C@@H](N2C=NC3=C2N=CN=C3N)[C@H](O)[C@@H]1OP(=O)([O-])[O-]
- 4-hydroxybenzaldehyde (MNXM577; chebi:17597), C7H6O2, charge 0, SMILES O=CC1=CC=C(O)C=C1
- 3S-(4-hydroxyphenyl)-3-hydroxy-propanoyl-CoA (MNXM6782; metacycM:CPD-12199), C30H40N7O19P3S, charge -4, SMILES CC(C)(COP(=O)([O-])OP(=O)([O-])OC[C@H]1O[C@@H](N2C=NC3=C2N=CN=C3N)[C@H](O)[C@@H]1OP(=O)([O-])[O-])[C@@H](O)C(=O)NCCC(=O)NCCSC(=O)C[C@H](O)C1=CC=C(O)C=C1
EC numbers: 4.1.2.-

The same reaction in each source database:
- MetaCyc RXN-13392 (3-(4-hydroxyphenyl)-3-hydroxy-propionyl-CoA aldolase; 3-(4-hydroxyphenyl)-3-hydroxy-propionyl-CoA lyase): 3S-(4-hydroxyphenyl)-3-hydroxy-propanoyl-CoA => 4-hydroxybenzaldehyde + acetyl-CoA
- Rhea 40995: 3-hydroxy-3-(4-hydroxyphenyl)propanoyl-CoA = 4-hydroxybenzaldehyde + acetyl-CoA
- ModelSEED rxn23641 (3-(4-hydroxyphenyl)-3-hydroxy-propionyl-CoA aldolase; 3-(4-hydroxyphenyl)-3-hydroxy-propionyl-CoA lyase; RXN-13392.c): 3-(4-hydroxyphenyl)-3-hydroxy-propanoyl-CoA = Acetyl-CoA + p-Hydroxybenzaldehyde
